Organism: Cutibacterium acnes (strain DSM 16379 / KPA171202) (Propionibacterium acnes)

Sub-pathway: dUMP from dCTP (dUTP route)
Step 2 of 2: Deoxyuridine 5'-triphosphate nucleotidohydrolase, gene dut (PPA1054), UniProt Q6A8W1, EC 3.6.1.23
  dUTP + H2O = dUMP + diphosphate + H(+) [RHEA:10248]
  Cofactors: Mg(2+)
  Evidence for the pathway: by sequence model

Pathway: dUMP biosynthesis (pyrimidine metabolism) in Cutibacterium acnes (strain DSM 16379 / KPA171202) (Propionibacterium acnes).
